vtg3 (ZFIN:ZDB-GENE-991019-2)
GO-CAM causal activity model. Organism: Danio rerio.

Annotated activities:
- vtg3 acts causally upstream of or within cellular response to estrogen stimulus [direct assay: PMID 18618001]